# butyryl-[acyl-carrier protein]:malonyl-[acyl-carrier-protein] C-acyltransferase (decarboxylating)
KEGG reaction R04952

Equation:
Butyryl-[acp] + Malonyl-[acyl-carrier protein] <=> 3-Oxohexanoyl-[acp] + CO2 + Acyl-carrier protein

Compounds:
CO2 (C00011, CO2)
Acyl-carrier protein (C00229, HSR)
Malonyl-[acyl-carrier protein] (C01209, C3H3O3SR)
Butyryl-[acp] (C05745, C4H7OSR)
3-Oxohexanoyl-[acp] (C05746, C6H9O2SR)

Substrate-product pairs:
Acyl-carrier protein / Butyryl-[acp] (RC00039)
Butyryl-[acp] / 3-Oxohexanoyl-[acp] (RC02728)
Malonyl-[acyl-carrier protein] / 3-Oxohexanoyl-[acp] (RC02888)

Pathways:
Fatty acid biosynthesis (map00061)
Metabolic pathways (map01100)
Fatty acid metabolism (map01212)

Modules:
Fatty acid biosynthesis, elongation (M00083)

Enzymes:
beta-ketoacyl-[acyl-carrier-protein] synthase II (EC 2.3.1.179)
beta-ketoacyl-[acyl-carrier-protein] synthase I (EC 2.3.1.41)
fatty-acid synthase system (EC 2.3.1.85)
fatty-acyl-CoA synthase system (EC 2.3.1.86)
(EC 2.3.1.-)

Orthologs:
3-oxoacyl-[acyl-carrier-protein] synthase I (fabB, K00647): E. coli fabB
fatty acid synthase, animal type (FASN, K00665): human FASN
fatty acid synthase subunit alpha, fungi type (FAS2, K00667): budding yeast FAS2
3-oxoacyl-[acyl-carrier-protein] synthase II (fabF, OXSM, K09458): human OXSM; budding yeast CEM1; Arabidopsis FAB1, AT2G04540, KASI; E. coli fabF
fatty acid synthase, bacteria type (fas, K11533)

Cross-references:
RHEA: 41823 42251
